hypotaurine(out) + chloride(out) + 2 Na(+)(out) = hypotaurine(in) + chloride(in) + 2 Na(+)(in)
Rhea reaction RHEA:71243

Left side:
- hypotaurine [hypotaurine zwitterion] (outside): CHEBI:57853; formula C2H7NO2S, charge 0; SMILES [NH3+]CCS(=O)[O-]
- chloride (outside): CHEBI:17996; formula Cl, charge -1; SMILES [Cl-]
- 2 x Na(+) [sodium(1+)] (outside): CHEBI:29101; formula Na, charge 1; SMILES [Na+]
Right side:
- hypotaurine [hypotaurine zwitterion] (inside): CHEBI:57853; formula C2H7NO2S, charge 0; SMILES [NH3+]CCS(=O)[O-]
- chloride (inside): CHEBI:17996; formula Cl, charge -1; SMILES [Cl-]
- 2 x Na(+) [sodium(1+)] (inside): CHEBI:29101; formula Na, charge 1; SMILES [Na+]
Reaction SMILES (left to right): [NH3+]CCS(=O)[O-].[Cl-].[Na+].[Na+]>>[NH3+]CCS(=O)[O-].[Cl-].[Na+].[Na+]
Status: approved, transport across a membrane, chemically balanced.

Enzymes curated in Swiss-Prot (17 proteins, 7 organisms):
- Mus musculus (Mouse): Slc6a6, Sodium- and chloride-dependent taurine transporter (O35316; experimental; PMID:30270321); Slc6a1, Sodium- and chloride-dependent GABA transporter 1 (P31648; physiological direction left-to-right; experimental; PMID:30270321); Slc6a13, Sodium- and chloride-dependent GABA transporter 2 (P31649; physiological direction left-to-right; experimental; PMID:30270321); Slc6a11, Sodium- and chloride-dependent GABA transporter 3 (P31650; physiological direction left-to-right; experimental; PMID:30270321)
- Bos taurus (Bovine): SLC6A13, Sodium- and chloride-dependent GABA transporter 2 (A5PJX7; physiological direction left-to-right; by similarity); SLC6A6, Sodium- and chloride-dependent taurine transporter (Q9MZ34; by similarity)
- Canis lupus familiaris (Dog) (Canis familiaris): SLC6A6, Sodium- and chloride-dependent taurine transporter (Q00589; by similarity)
- Homo sapiens (Human): SLC6A1, Sodium- and chloride-dependent GABA transporter 1 (P30531; physiological direction left-to-right; by similarity); SLC6A6, Sodium- and chloride-dependent taurine transporter (P31641; by similarity); SLC6A11, Sodium- and chloride-dependent GABA transporter 3 (P48066; physiological direction left-to-right; by similarity); SLC6A13, Sodium- and chloride-dependent GABA transporter 2 (Q9NSD5; physiological direction left-to-right; by similarity)
- Macaca fascicularis (Crab-eating macaque) (Cynomolgus monkey): SLC6A13, Sodium- and chloride-dependent GABA transporter 2 (Q2PG55; physiological direction left-to-right; by similarity)
- Mus cookii (Cook's mouse): Slc6a1, Sodium- and chloride-dependent GABA transporter 1 (P48057; physiological direction left-to-right; by similarity)
- Rattus norvegicus (Rat): Slc6a1, Sodium- and chloride-dependent GABA transporter 1 (P23978; physiological direction left-to-right; by similarity); Slc6a6, Sodium- and chloride-dependent taurine transporter (P31643; by similarity); Slc6a13, Sodium- and chloride-dependent GABA transporter 2 (P31646; physiological direction left-to-right; by similarity); Slc6a11, Sodium- and chloride-dependent GABA transporter 3 (P31647; physiological direction left-to-right; by similarity)

Literature: PMID:30270321, PMID:8010975
